1-(1H-indol-3-yl)-3-(3H-indol-3-ylidene)propan-2-one
organism not stated, Comparative Toxicogenomics Database, MeSH C547593

Interactions in context:
- 1-(1H-indol-3-yl)-3-(3H-indol-3-ylidene)propan-2-one binds to and results in increased activity of AHR protein (PMID 19860413)
- [[DAO protein results in increased chemical synthesis of indol-3-yl pyruvic acid] results in increased chemical synthesis of [1,3-di(1H-indol-3-yl)propan-2-one co-treated with 1-(1H-indol-3-yl)-3-(3H-indol-3-ylidene)propan-2-one]] which results in increased activity of AHR protein (PMID 19860415)
- [DAO protein results in increased chemical synthesis of indol-3-yl pyruvic acid] which results in increased chemical synthesis of 1-(1H-indol-3-yl)-3-(3H-indol-3-ylidene)propan-2-one (PMID 19860415)
